MNXR197226: reaction in the MetaNetX namespace

Reaction: D-galactose + aldehydo-D-arabinose = beta-D-galactopyranosyl-(1->3)-D-arabinose + H2O
Mass and charge balanced.
EC numbers: 3.2.1

The same reaction in each source database:
- MetaCyc RXN0-7219: 3-O-beta-D-galactopyranosyl-D-arabinose + H2O => D-galactopyranose + D-arabinose
